Sodium Selenite
Poeciliopsis lucida, Comparative Toxicogenomics Database, MeSH D018038

Interactions in context:
- Sodium Selenite inhibits the reaction [Arsenic Trioxide results in increased activity of CASP3 protein] (PMID 23023949)

Effects on cell and tissue processes:
- Sodium Selenite inhibits the reaction [Arsenic Trioxide results in increased positive regulation of apoptotic process], in Hepatocytes, Cell Line, Tumor (PMID 23023949)
- Sodium Selenite inhibits the reaction [Arsenic Trioxide results in decreased positive regulation of glutathione peroxidase activity], in Hepatocytes, Cell Line, Tumor (PMID 23023949)
- Sodium Selenite inhibits the reaction [Arsenic Trioxide results in decreased positive regulation of mitochondrial membrane potential], in Hepatocytes, Cell Line, Tumor (PMID 23023949)
- Sodium Selenite inhibits the reaction [Arsenic Trioxide results in increased positive regulation of reactive oxygen species biosynthetic process], in Hepatocytes, Cell Line, Tumor (PMID 23023949)
